Glycolysis in Hyphomonas neptunium (strain ATCC 15444)

Class: Carbohydrate degradation

Sub-pathway: D-glyceraldehyde 3-phosphate from glycerone phosphate
Step 1 of 1: Triosephosphate isomerase, gene tpiA (HNE_1792), UniProt Q0C197, EC 5.3.1.1
  D-glyceraldehyde 3-phosphate = dihydroxyacetone phosphate [RHEA:18585]
  Location: Cytoplasm
  Evidence for the pathway: by sequence model

Sub-pathway: pyruvate from D-glyceraldehyde 3-phosphate
Step 3 of 5: 2,3-bisphosphoglycerate-dependent phosphoglycerate mutase, gene gpmA (HNE_0031), UniProt Q0C678, EC 5.4.2.11
  (2R)-2-phosphoglycerate = (2R)-3-phosphoglycerate [RHEA:15901]
  Function: Catalyzes the interconversion of 2-phosphoglycerate and 3-phosphoglycerate.
  Evidence for the pathway: by sequence model
Step 4 of 5: Enolase, gene eno (HNE_1980), UniProt Q0C0R3, EC 4.2.1.11
  (2R)-2-phosphoglycerate = phosphoenolpyruvate + H2O [RHEA:10164]
  Cofactors: Mg(2+)
  Location: Cytoplasm. Secreted. Cell surface
  Evidence for the pathway: by sequence model
